The BRAFV600E mutation: what is it really orchestrating in thyroid cancer?
The BRAFV600E mutation: what is it really orchestrating in thyroid cancer?. Carmelo Nucera, et al. Oncotarget. 2010 Dec;1(8):751-756. PMC3074562, F1

(A) The BRAFV600E oncoprotein is constitutively active kinase and does not require Ras signaling to phosphorylate MEK1/2 and ERK1/2 kinases. BRAFV600E elicits a strong kinase activity (increased phosphorylation, PO4−) compared with wild type (wt) BRAF and activates MEK1/2 to phospho-MEK1/2 and ERK1/2 to phospho-ERK1/2, which may be involved in the up-regulation of some ECM remodeling genes (i.e. TSP-1, Fibronectin, cathepsins) and ECM receptors (i.e. CD44 and integrin α3, α6, and β1). ECM genes may trigger tumor cell migration and invasion, and cause thyroid cancer progression. (B) BRAFV600E knockdown down-regulates phospho-MEK1/2 and phospho-ERK1/2 protein levels and might result in inhibition of thyroid cancer progression. (C) Thyroid cancer cells harboring BRAFV600E show an increased ECM stiffness (e.g. collagen or laminin cross linking) and disrupts thyroid cell morphogenesis and polarity compared to normal thyroid tissue. This mechanism contributes to thyroid cancer progression by increasing cell adhesion, migration, invasion, and metastasis. (D) BRAFV600E knockdown results in decreased ECM stiffness and inhibition of thyroid cancer cell migration and invasion.

Text mining of the figure suggests these Homo sapiens genes: MAPK3, BRAF, MAPK1, MAP2K2, PRSS55, MAP2K1
